EC 4.1.2.13: fructose-bisphosphate aldolase (BRENDA) (part 7 of 9)
Reaction: D-fructose 1,6-bisphosphate = glycerone phosphate + D-glyceraldehyde 3-phosphate

Gardberg, A.; Abendroth, J.; Bhandari, J.; Sankaran, B.; Staker, B. Structure of fructose bisphosphate aldolase from Bartonella henselae bound to fructose 1,6-bisphosphate (2011), Acta Crystallogr. Sect. F, 67, 1051-1054.
Organisms: Bartonella henselae
Protein: fbab (Q8L207)
Crystal structure: to 2.35 A resolution. Space group P212121, with unit-cell parameters a = 72.39, b = 127.71, c = 157.63 A. The structure shares the typical barrel tertiary structure and tetrameric quaternary structure reported for previous fructose bisphosphate aldolase structures and exhibits the same Schiff base in the active site

Gardberg, A.; Sankaran, B.; Davies, D.; Bhandari, J.; Staker, B.; Stewart, L. Structure of fructose bisphosphate aldolase from Encephalitozoon cuniculi (2011), Acta Crystallogr. Sect. F, 67, 1055-1059.
Organisms: Encephalitozoon cuniculi, Encephalitozoon cuniculi GB-M1
Protein: ECU01_0240 (Q8SSM8) [Encephalitozoon cuniculi, Encephalitozoon cuniculi GB-M1]
Crystal structure: in the presence of the native substrate FBP, to 2.37 A resolution, and also with the partial substrate analog phosphate, to 2.0 A resolution. The structure shares the typical barrel tertiary structure reported for previous fructose bisphosphate aldolase structures and exhibits the same Schiff base in the active site. The quaternary structure is dimeric [Encephalitozoon cuniculi]

Pegan, S.D.; Rukseree, K.; Capodagli, G.C.; Baker, E.A.; Krasnykh, O.; Franzblau, S.G.; Mesecar, A.D. Active site loop dynamics of a class IIa fructose 1,6-bisphosphate aldolase from Mycobacterium tuberculosis (2013), Biochemistry, 52, 912-925.
Organisms: Mycobacterium tuberculosis
Protein: fba (P9WQA3)
Substrates and products: D-fructose-1,6-bisphosphate -> dihydroxyacetone phosphate + glyceraldehyde-3-phosphate; product glycerone phosphate is leaving first followed by dihydroxyacetone phosphate in a uni-bi kinetic scheme
Inhibitors (-): dihydroxyacetone phosphate (competitive with fructose 1,6-bisphosphate); Phosphoglycolohydroxamate (use as a mimic of the hydroxyenolate intermediate- and dihydroxyacetone phosphate-bound form of the enzyme)
Ki: 0.238 mM for dihydroxyacetone phosphate (wild-type, pH 7.8, 22°C)
KM: 0.018 mM for D-fructose-1,6-bisphosphate (mutant E169A, pH 7.8, 22°C); 0.021 mM for D-fructose-1,6-bisphosphate (mutant G167A, pH 7.8, 22°C); 0.021 mM for D-fructose-1,6-bisphosphate (mutant G167A/G166A, pH 7.8, 22°C); 0.03 mM for D-fructose-1,6-bisphosphate (mutant E168A, pH 7.8, 22°C); 0.04 mM for D-fructose-1,6-bisphosphate (wild-type, pH 7.8, 22°C); 0.18 mM for D-fructose-1,6-bisphosphate (mutant D276A, pH 7.8, 22°C)
kcat: 0.01 s-1 for D-fructose-1,6-bisphosphate (mutant E169A, pH 7.8, 22°C); 0.11 s-1 for D-fructose-1,6-bisphosphate (mutant G167A/G166A, pH 7.8, 22°C); 0.17 s-1 for D-fructose-1,6-bisphosphate (mutant G167A, pH 7.8, 22°C); 0.45 s-1 for D-fructose-1,6-bisphosphate (mutant D276A, pH 7.8, 22°C); 2.67 s-1 for D-fructose-1,6-bisphosphate (mutant E168A, pH 7.8, 22°C); 12 s-1 for D-fructose-1,6-bisphosphate (wild-type, pH 7.8, 22°C)
kcat/KM: 0.28 mM-1 s-1 for D-fructose-1,6-bisphosphate (mutant E169A, pH 7.8, 22°C); 2.5 mM-1 s-1 for D-fructose-1,6-bisphosphate (mutant D276A, pH 7.8, 22°C); 5.33 mM-1 s-1 for D-fructose-1,6-bisphosphate (mutant G167A/G166A, pH 7.8, 22°C); 8 mM-1 s-1 for D-fructose-1,6-bisphosphate (mutant G167A, pH 7.8, 22°C); 88.33 mM-1 s-1 for D-fructose-1,6-bisphosphate (mutant E168A, pH 7.8, 22°C); 300 mM-1 s-1 for D-fructose-1,6-bisphosphate (wild-type, pH 7.8, 22°C)
Variants: D276A (about 1% of wild-type activity); E168A (about 30% of wild-type activity); E169A (almost complete loss of activity); G167A (about 3% of wild-type activity); G167A/G166A (about 2% of wild-type activity)
Crystal structure: in complex with inhibitor phosphoglycolohydroxamate as a mimic of the hydroxyenolate intermediate- and dihydroxyacetone phosphate-bound form of the enzyme, to 1.58 A resolution. Residue E169 facilitates a water-mediated deprotonation-protonation step of the reaction mechanism
Cloning: expression in Escherichia coli

Ciesla, M.; Mierzejewska, J.; Adamczyk, M.; Farrants, A.K.; Boguta, M. Fructose bisphosphate aldolase is involved in the control of RNA polymerase III-directed transcription (2014), Biochim. Biophys. Acta, 1843, 1103-1110.
Organisms: Saccharomyces cerevisiae
Function: physiological function (the overproduction of fructose bisphosphate aldolase Fba1 enables overcoming of a severe growth defect caused by a missense mutation rpc128-1007 in a gene encoding the C128 protein, the second largest subunit of the RNA polymerase III complex. The suppression of the growth phenotype by Fba1 is accompanied by enhanced de novo tRNA transcription in rpc128-1007 cells. Overproduction of an inactive aldolase mutant still suppresses the rpc128-1007 phenotype, and Fba1 interacts with the RNA polymerase III complex and plays a role in control of tRNA transcription)
Names used: Fba1

Prasad, C.S.; Gupta, S.; Kumar, H.; Tiwari, M. Evolutionary and functional analysis of fructose bisphosphate aldolase of plant parasitic nematodes (2013), Bioinformation, 9, 1-8.
Organisms: Heterodera glycines
Protein: Q9GPK1
Crystal structure: comparative docking analysis shows that enzyme-substrate complex is forming similar Schiff base intermediate and conducts C3-C4 bond cleavage by forming hydrogen bonding with reaction catalyzing Glu191, reactive Lys150, and Schiff base forming Lys233. The noncovalent complex with inhibitor mannitol-1, 6 bisphosphate is forming cabinolamine precursor and the proton transfer by the formation of hydrogen bond between mannitol-1, 6 bisphosphate O2 with Glu191 enabling stabilization of cabinolamine transition state, which confirms the similar inhibition mechanism

Li, Z.; Cai, L.; Wei, M.; Wang, P.G. One-pot four-enzyme synthesis of ketoses with fructose 1,6-bisphosphate aldolases from Staphylococcus carnosus and rabbit muscle (2012), Carbohydr. Res., 357, 143-146.
Organisms: Oryctolagus cuniculus, Staphylococcus carnosus
Substrates and products: 2 acetaldehyde -> 5-deoxy-D-threo-2-pentulose (product: yield 29%) [Oryctolagus cuniculus]; 2 acetaldehyde -> 5-deoxy-D-threo-2-pentulose (product: yield 33%) [Staphylococcus carnosus]; 2 butyraldehyde -> 5,6,7-trideoxy-D-threo-2-heptulose (product: yield 38%) [Oryctolagus cuniculus]; 2 butyraldehyde -> 5,6,7-trideoxy-D-threo-2-heptulose (product: yield 40%) [Staphylococcus carnosus]; 2 D-glyceraldehyde -> D-fructose (product: yield 60%) [Staphylococcus carnosus]; 2 pentanaldehyde -> 5,6,7,8-tetradeoxy-D-threo-2-octulose (product: yield 13%) [Oryctolagus cuniculus]; 2 pentanaldehyde -> 5,6,7,8-tetradeoxy-D-threo-2-octulose (product: yield 23%) [Staphylococcus carnosus]; 2 propionaldehyde -> 5,6-dideoxy-D-threo-2-hexulose (product: yield 34%) [Oryctolagus cuniculus]; 2 propionaldehyde -> 5,6-dideoxy-D-threo-2-hexulose (product: yield 37%) [Staphylococcus carnosus]; L-glyceraldehyde -> L-sorbose (product: yield 28%) [Staphylococcus carnosus]; enzyme FruA has a flexible substrate specificity and accepts various aldehydes. It is applcable for synthesis of a number of ketoses using simple aliphatic aldehydes as acceptors in a one-pot reaction system. The yields are quite similar for reactions of which acetaldehyde, propionaldehyde, and butyraldehyde are acceptors [Staphylococcus carnosus]
Source tissue: muscle [Oryctolagus cuniculus]
Application: synthesis (enzyme FruA has a flexible substrate specificity and accepts various aldehydes. It is applcable for synthesis of a number of ketoses using simple aliphatic aldehydes as acceptors in a one-pot reaction system. The yields are quite similar for reactions of which acetaldehyde, propionaldehyde, and butyraldehyde are acceptors) [Staphylococcus carnosus]

Gutierrez, M.; Parella, T.; Joglar, J.; Bujons J.; Clapés P. Structure-guided redesign of D-fructose-6-phosphate aldolase from E. coli: remarkable activity and selectivity towards acceptor substrates by two-point mutation (2011), Chem. Commun. (Camb. ), 47, 5762-5764.
Organisms: Escherichia coli
Substrates and products: dihydroxyacetone + phenyl [(2R)-1-oxopropan-2-yl]carbamate -> phenyl [(2R,3R,4S)-3,4,6-trihydroxy-5-oxohexan-2-yl]carbamate (i.e. (S)-N-Cbz-alaninal,substrate only for mutant A129S/A165G; product: aldol adduct is a key intermediates for the expedient synthesis of the pyrrolidine type iminocyclitol, 2,5-imino-1,2,5-trideoxy-D-mannitol); dihydroxyacetone + phenyl [(2S)-1-oxopropan-2-yl]carbamate -> phenyl [(2S,3R,4S)-3,4,6-trihydroxy-5-oxohexan-2-yl]carbamate (i.e. (S)-N-Cbz-alaninal, substrate only for mutant A129S/A165G; product: aldol adduct is a key intermediates for the expedient synthesis of the pyrrolidine type iminocyclitol, 2,5-imino-1,2,5-trideoxy-D-glucitol); hydroxyacetone + phenoxyacetaldehyde -> ? (substrate only for mutant A129S/A165G); hydroxyacetone + phenyl (2-oxoethyl)carbamate -> ? (substrate only for mutant A129S/A165G); hydroxyacetone + phenyl (3-oxopropyl)carbamate -> ? (substrate only for mutant A129S/A165G); hydroxyacetone + phenyl [(2R)-1-oxopropan-2-yl]carbamate -> phenyl [(2R,3R,4S)-3,4-dihydroxy-5-oxohexan-2-yl]carbamate (substrate only for mutant A129S/A165G); hydroxyacetone + phenyl [(2S)-1-oxopropan-2-yl]carbamate -> phenyl [(2S,3R,4S)-3,4-dihydroxy-5-oxohexan-2-yl]carbamate (substrate only for mutant A129S/A165G)
Variants: A129S/A165G (activity is between 5- to more than 900fold higher than that of wild-type towards N-Cbz-aminoaldehyde derivatives)

Krishnan, G.; Altekar, W. An unusual class I (Schiff base) fructose-1,6-bisphosphate aldolase from the halophilic archaebacterium Haloarcula vallismortis (1991), Eur. J. Biochem., 195, 343-350.
Organisms: Haloarcula vallismortis
Substrates and products: D-fructose 1,6-bisphosphate -> glycerone phosphate + D-glyceraldehyde 3-phosphate; D-Fructose 1-phosphate -> Glycerone phosphate + D-glyceraldehyde (the D-fructose 1,6-bisphosphate/D-fructose 1-phosphate cleavage ratio is 55:1)
Metals and ions: KCl (the enzyme activity is enhanced by increasing KCl and NaCl concentrations. Optimum activity is diaplayed in 2.5 M KCl, while that in equimolar NaCl is lower. However, aldolase is less active in NH4CI and LiCI); LiCl (the enzyme activity is enhanced by increasing KCl and NaCl concentrations. Optimum activity is diaplayed in 2.5 M KCl, while that in equimolar NaCl is lower. However, aldolase is less active in NH4CI and LiCI); NaCl (the enzyme activity is enhanced by increasing KCl and NaCl concentrations. Optimum activity is diaplayed in 2.5 M KCl, while that in equimolar NaCl is lower. However, aldolase is less active in NH4CI and LiCI); NH4Cl (the enzyme activity is enhanced by increasing KCl and NaCl concentrations. Optimum activity is diaplayed in 2.5 M KCl, while that in equimolar NaCl is lower. However, aldolase is less active in NH4CI and LiCI)
Activators (+): arsenate (causes further enhancement of enzyme activity when added iin 1-10 mM amounts in the standard assay medium containing KCl. Activity with 12 mM arsenate, is threefold higher than the original aldolase activity); cysteine (1 mM, 1.3fold activation); diphosphate (causes further enhancement of enzyme activity when added in 1-10 mM amounts in the standard assay medium containing KCl); phosphate (causes further enhancement of enzyme activity when added in 1-10 mM amounts in the standard assay medium containing KCl); reduced glutathione (1 mM, 1.4fold activation)
Inhibitors (-): (NH4)2SO4; 5,5'-dithiobis(2-nitrobenzoic acid) (1 mM, complete inhibition); CuCl2 (1 mM, complete inhibition); EDTA (1 mM, 7% inhibition); HgCl2 (1 mM, complete inhibition); iodoacetate (1 mM, 46% inhibition); NaNO3
KM: 0.38 mM for D-fructose 1,6-bisphosphate (pH 7.5, 37°C); 28 mM for D-Fructose 1-phosphate (pH 7.5, 37°C)
Specific activity: 38.4 µmol/min/mg (pH 7.5, 37°C)
Subunits: decamer (10 * 27000)
Molecular weight: 27000 Da (10 * 27000); 280000 Da (gel filtration)
pH optimum: 7.5
Temperature optimum: 37 °C (assay at); 41 °C
Thermal stability: 56 °C (aldolase activity, which is lost within 2 min at 56°C, can be retained for 30 min at the same temperature in the presence of 100 mM phosphate)
Stability: the enzyme is totally inactivated within 75 min in 0.5 - 0.05 mM Tris/HCI pH 8.0, whereas 80% activity is retained in 3 M KCl, 50 mM Tris/HCI pH 8.0 at the end of 72 h. Addition of 1 M (NH4)2S04 to the enzyme in 1.5 M KCI stabilizes the enzyme activity for at least 48 h
Names used: fructose-1,6-bisphosphate aldolase

Yu, J.P.; Ladapo, J.; Whitman, W.B. Pathway of glycogen metabolism in Methanococcus maripaludis (1994), J. Bacteriol., 176, 325-332.
Organisms: Methanococcus maripaludis
Metals and ions: Mg2+ required
Activators (+): dithiothreitol required
Function: physiological function the enzyme is involved in glycogen catabolism
Temperature optimum: 37 assay at
Specific activity (µmol/min/mg): 0.044 pH not specified in the publication, 37°C, activity in undialyzed cell extracts

de la Paz Santangelo, M.; Gest, P.M.; Guerin, M.E.; Coincon, M.; Pham, H.; Ryan, G.; Puckett, S.E.; Spencer, J.S.; Gonzalez-Juarrero, M.; Daher, R.; Lenaerts, A.J.; Schnappinger, D.; Therisod, M.; Ehrt, S.; Sygusch, J.; Jackson, M. Glycolytic and non-glycolytic functions of Mycobacterium tuberculosis fructose-1,6-bisphosphate aldolase, an essential enzyme produced by replicating and non-replicating bacilli (2011), J. Biol. Chem., 286, 40219-40231.
Organisms: Mycobacterium tuberculosis
Protein: fba (P9WQA3)
Inhibitors (-): N-(4-hydroxybutyl)-glycolohydroxamic acid bisphosphate (inhibitor attachment has no effect on the plasminogen binding activity of the enzyme but competes with the natural substrate, fructose 1,6-bisphosphate, and substantiates a reaction mechanism associated with metallodependent aldolases involving recruitment of the catalytic zinc ion by the substrate upon active site binding)
Function: physiological function (gene product is required for the growth of Mycobacterium tuberculosis on gluconeogenetic substrates and in glucose-containing medium)
Expression: protein is produced under various axenic growth conditions including oxygen depletion and hence by non-replicating bacilli, and also in vivo in the lungs of infected guinea pigs and mice. Enzyme binds human plasmin(ogen) and protects bound plasmin from regulation by alpha2-antiplasmin
Localisation: cell surface
Crystal structure: native form and in complex with a hydroxamate substrate analog, to 2.35- and 1.9 A resolution, respectively. Inhibitor attachment has no effect on the plasminogen binding activity of the enzyme, it competes with the natural substrate, fructose 1,6-bisphosphate, and substantiates a reaction mechanism associated with metallodependent aldolases involving recruitment of the catalytic zinc ion by the substrate upon active site binding

Uematsu, K.; Suzuki, N.; Iwamae, T.; Inui, M.; Yukawa, H. Increased fructose 1,6-bisphosphate aldolase in plastids enhances growth and photosynthesis of tobacco plants (2012), J. Exp. Bot., 63, 3001-3009.
Organisms: Arabidopsis thaliana
Function: physiological function (transgenic Nicotiana tabacum L. cv Xanthi expressing Arabidopsis plastid aldolase shows 1.4-1.9fold higher aldolase activities than wild-type, associated with enhanced growth, culminating in increased biomass, particularly under high CO2 concentration where the increase reached 2.2fold relative to wild-type plants. This increase is associated with a 1.5fold elevation of photosynthetic CO2 fixation in the transgenic plants. Overexpression results in a decrease in 3-phosphoglycerate and an increase in ribulose 1,5-bisphosphate and its immediate precursors in the Calvin cycle)
Localisation: plastid
Application: agriculture (transgenic Nicotiana tabacum L. cv Xanthi expressing Arabidopsis plastid aldolase shows 1.4-1.9fold higher aldolase activities than wild-type, associated with enhanced growth, culminating in increased biomass, particularly under high CO2 concentration where the increase reached 2.2fold relative to wild-type plants. This increase is associated with a 1.5fold elevation of photosynthetic CO2 fixation in the transgenic plants. Overexpression results in a decrease in 3-phosphoglycerate and an increase in ribulose 1,5-bisphosphate and its immediate precursors in the Calvin cycle)

D'Souza, S.E.; Altekar, W. A class II fructose-1,6-bisphosphate aldolase from a halophilic archaebacterium Haloferax mediterranei (1998), J. Gen. Appl. Microbiol., 44, 235-241.
Organisms: Haloferax mediterranei, Haloferax mediterranei DSM 1411
Natural substrates and products: D-fructose 1,6-bisphosphate -> glycerone phosphate + D-glyceraldehyde 3-phosphate [Haloferax mediterranei, Haloferax mediterranei DSM 1411]
Metals and ions: Ca2+ (can restore 10% of enzyme activity after complete inhibition by EDTA treatment (2 mM)) [Haloferax mediterranei]; Co2+ (can restore 20% of enzyme activity after complete inhibition by EDTA treatment (2 mM)) [Haloferax mediterranei]; Fe2+ (optimum aldolase activity (137%) is observed with 1.0 mM Fe2+ concentration. Inhibition at concentrations above 1.0 mM. Activity of the enzyme completely inhibited by EDTA (2 mM) can be completely restored by Fe2+) [Haloferax mediterranei]; KCl (aldolase activity increases with an increasing concentration of KCl. At 4.0 M KCl concentration, activity is 2.5 times that at 0.5 M KCl concentration. Enzyme activity is appreciable even in the absence of added salt) [Haloferax mediterranei]
Activators (+): dithiothreitol (up to 5 mM, enhances enzyme activity twofold) [Haloferax mediterranei]
Inhibitors (-): 1,10-phenanthroline (2 mM, 85% inhibition) [Haloferax mediterranei]; 2,2'-bipyridyl (2 mM, 76% inhibition) [Haloferax mediterranei]; EDTA (2 mM, complete inhibition. Activity can be completely restored only by Fe2+. Other divalent metal ions such as Mn2+, Mg2+, and Zn2+ have no effect. Co2+ and Ca2+ can restore 20% and 10%, respectively, of enzyme activity) [Haloferax mediterranei]; Fe2+ (optimum aldolase activity (137%) is observed with 1.0 mM Fe2+ concentration. Inhibition at concentrations baove 1.0 mM) [Haloferax mediterranei]
KM: 2 mM for D-fructose 1,6-bisphosphate (pH 7.5, 37°C) [Haloferax mediterranei]
Specific activity: 2.8 µmol/min/mg (pH 7.5, 37°C) [Haloferax mediterranei]
Subunits: homodimer (2 * 50000, SDS-PAGE) [Haloferax mediterranei]
Molecular weight: 50000 Da (2 * 50000, SDS-PAGE) [Haloferax mediterranei]; 110000 Da (sucrose density gradient ultracentrifugation) [Haloferax mediterranei]
pH optimum: 7-8 (broad pH optimum in glycylglycine buffer and imidazole buffer) [Haloferax mediterranei]; 7.5 (in Tris-HCl buffer) [Haloferax mediterranei]
Temperature optimum: 37 °C (assay at) [Haloferax mediterranei]
Names used: class II fructose-1,6-bisphosphate aldolase [Haloferax mediterranei]; FBP aldolase [Haloferax mediterranei]

Labbe, G.; Krismanich, A.P.; de Groot, S.; Rasmusson, T.; Shang, M.; Brown, M.D.; Dmitrienko, G.I.; Guillemette, J.G. Development of metal-chelating inhibitors for the class II fructose 1,6-bisphosphate (FBP) aldolase (2012), J. Inorg. Biochem., 112, 49-58.
Organisms: Bacillus cereus, Mycobacterium tuberculosis, Pseudomonas aeruginosa, Pyricularia grisea
Substrates and products: D-fructose-1,6-bisphosphate -> dihydroxyacetone phosphate + glyceraldehyde-3-phosphate [Pseudomonas aeruginosa, Bacillus cereus, Mycobacterium tuberculosis, Pyricularia grisea]
Inhibitors (-): 2-carboxy-6-(phosphonomethyl)pyridinium chloride (metal-chelating inhibitor) [Bacillus cereus, Mycobacterium tuberculosis, Pseudomonas aeruginosa, Pyricularia grisea]; dipicolinic acid (metal-chelating inhibitor) [Bacillus cereus, Mycobacterium tuberculosis, Pseudomonas aeruginosa, Pyricularia grisea]; EDTA (metal-chelating inhibitor) [Bacillus cereus, Mycobacterium tuberculosis, Pseudomonas aeruginosa, Pyricularia grisea]
IC50: 0.008 mM for EDTA (pH 7.3, 28°C) [Bacillus cereus]; 0.028 mM for dipicolinic acid (pH 7.3, 28°C) [Mycobacterium tuberculosis]; 0.041 mM for EDTA (pH 7.3, 28°C) [Pseudomonas aeruginosa]; 0.048 mM for EDTA (pH 7.3, 28°C) [Mycobacterium tuberculosis]; 0.053 mM for EDTA (pH 7.3, 28°C) [Pyricularia grisea]; 0.057 mM for 2-carboxy-6-(phosphonomethyl)pyridinium chloride (pH 7.3, 28°C) [Mycobacterium tuberculosis]; 0.078 mM for 2-carboxy-6-(phosphonomethyl)pyridinium chloride (pH 7.3, 28°C) [Bacillus cereus]; 0.079 mM for dipicolinic acid (pH 7.3, 28°C) [Pyricularia grisea]; 0.095 mM for dipicolinic acid (pH 7.3, 28°C) [Pseudomonas aeruginosa]; 0.095 mM for 2-carboxy-6-(phosphonomethyl)pyridinium chloride (pH 7.3, 28°C) [Pyricularia grisea]; 0.13 mM for 2-carboxy-6-(phosphonomethyl)pyridinium chloride (pH 7.3, 28°C) [Pseudomonas aeruginosa]; 0.15 mM for dipicolinic acid (pH 7.3, 28°C) [Bacillus cereus]
KM: 0.0279 mM for D-fructose-1,6-bisphosphate (pH 7.3, 28°C) [Mycobacterium tuberculosis]; 0.035 mM for D-fructose-1,6-bisphosphate (pH 7.3, 28°C) [Pseudomonas aeruginosa]; 0.051 mM for D-fructose-1,6-bisphosphate (pH 7.3, 28°C) [Pyricularia grisea]; 0.45 mM for D-fructose-1,6-bisphosphate (pH 7.3, 28°C) [Bacillus cereus]

Moon, S.; Shin, D.; Kim, B.; Byun, M. Putative fructose-1,6-bisphosphate aldolase 1 (AtFBA1) affects stress tolerance in yeast and Arabidopsis (2012), J. Plant Biotechnol., 39, 106-113.
Organisms: Arabidopsis thaliana
Function: physiological function (the seed germination and root elongation of knock-out plants exhibits sensitivity to abscisic acid and salt stress. Gene is able to complement the salt-sensitive phenotype of a calcineurin-deficient yeast mutant)
Expression: down-regulated (isoform FBA1 transcript levels are specifically reduced by abiotic stress)
Localisation: cytosol
Names used: Fba1

Stolzenberger, J.; Lindner, S.N.; Wendisch, V.F. The methylotrophic Bacillus methanolicus MGA3 possesses two distinct fructose 1,6-bisphosphate aldolases (2013), Microbiology, 159, 1770-1781.
Organisms: Bacillus methanolicus, Bacillus methanolicus MGA3
Protein: fbaC (I3EBM6) (fbaC (I3EBM6): chromosomally located isoform FbaC) [Bacillus methanolicus, Bacillus methanolicus MGA3]
Substrates and products: D-fructose 1,6-bisphosphate <=> glycerone phosphate + D-glyceraldehyde 3-phosphate [Bacillus methanolicus, Bacillus methanolicus MGA3]; Glycerone phosphate + D-glyceraldehyde 3-phosphate <=> D-Fructose 1,6-bisphosphate [Bacillus methanolicus, Bacillus methanolicus MGA3]; no substrate: fructose 1-phosphate, fructose 6-phosphate [Bacillus methanolicus, Bacillus methanolicus MGA3]; no substrate: fructose 1-phosphate, fructose 6-phosphate. No additional phosphates activity is observed [Bacillus methanolicus, Bacillus methanolicus MGA3]
Metals and ions: Co2+ (1 mM, 128% of initial activity activity) [Bacillus methanolicus]; Co2+ (1 mM, 131% of initial activity activity) [Bacillus methanolicus]; Mn2+ (1 mM, 148% of inital activity) [Bacillus methanolicus]; Mn2+ (1 mM, 156% of inital activity) [Bacillus methanolicus]
Inhibitors (-): ADP (1 mM, 47% residual activity; 1 mM, 58% residual activity) [Bacillus methanolicus]; ATP (1 mM, 34% residual activity; 1 mM, 39% residual activity) [Bacillus methanolicus]; Cd2+ (1 mM, no residual activity; 1 mM, no residual activity) [Bacillus methanolicus]; Cu2+ (1 mM, 3% residual activity; 1 mM, 5% residual activity) [Bacillus methanolicus]; D-fructose 1,6-bisphosphate (substrate inhibition; substrate inhibition) [Bacillus methanolicus]; EDTA (1 mM, no residual activity; 1 mM, no residual activity) [Bacillus methanolicus]; Fe2+ (1 mM, 15% residual activity; 1 mM, 18% residual activity) [Bacillus methanolicus]; Zn2+ (1 mM, 15% residual activity; 1 mM, 8% residual activity) [Bacillus methanolicus]
Ki: 2-5 mM for D-fructose 1,6-bisphosphate (pH 7.8, 55°C) [Bacillus methanolicus]; 22 mM for D-fructose 1,6-bisphosphate (pH 7.6, 50°C) [Bacillus methanolicus]
KM: 0.16 mM for D-fructose 1,6-bisphosphate (pH 7.6, 50°C) [Bacillus methanolicus]; 0.25 mM for D-glyceraldehyde 3-phosphate (pH 7.8, 55°C) [Bacillus methanolicus]; 0.58 mM for D-glyceraldehyde 3-phosphate (pH 7.6, 50°C) [Bacillus methanolicus]; 1 mM for glycerone phosphate (pH 7.6, 50°C) [Bacillus methanolicus]; 2 mM for D-fructose 1,6-bisphosphate (pH 7.8, 55°C) [Bacillus methanolicus]; 2 mM for glycerone phosphate (pH 7.8, 55°C) [Bacillus methanolicus]
kcat: 0.4 s-1 for glycerone phosphate (pH 7.6, 50°C) [Bacillus methanolicus]; 0.56 s-1 for D-glyceraldehyde 3-phosphate (pH 7.6, 50°C) [Bacillus methanolicus]; 1.6 s-1 for D-fructose 1,6-bisphosphate (pH 7.8, 55°C) [Bacillus methanolicus]; 5.1 s-1 for D-fructose 1,6-bisphosphate (pH 7.6, 50°C) [Bacillus methanolicus]; 8 s-1 for glycerone phosphate (pH 7.8, 55°C) [Bacillus methanolicus]; 12.6 s-1 for D-glyceraldehyde 3-phosphate (pH 7.8, 55°C) [Bacillus methanolicus]
kcat/KM: 0.4 mM-1 s-1 for glycerone phosphate (pH 7.6, 50°C) [Bacillus methanolicus]; 0.8 mM-1 s-1 for D-fructose 1,6-bisphosphate (pH 7.8, 55°C) [Bacillus methanolicus]; 1.4 mM-1 s-1 for D-glyceraldehyde 3-phosphate (pH 7.6, 50°C) [Bacillus methanolicus]; 4 mM-1 s-1 for glycerone phosphate (pH 7.8, 55°C) [Bacillus methanolicus]; 31.3 mM-1 s-1 for D-fructose 1,6-bisphosphate (pH 7.6, 50°C) [Bacillus methanolicus]; 50.4 mM-1 s-1 for D-glyceraldehyde 3-phosphate (pH 7.8, 55°C) [Bacillus methanolicus]
Function: physiological function (isoform FbaC acts as major aldolase in glycolysis, whereas isoform FbaP acts as major aldolase in gluconeogenesis in Bacillus methanolicus. The aldolase-negative Corynebacterium glutamicum mutant Dfda can be complemented by the FbaC gene) [Bacillus methanolicus]
Subunits: tetramer (4 * 30704, calculated) [Bacillus methanolicus]; tetramer (calculated) [Bacillus methanolicus]
Molecular weight: 30704 Da (4 * 30704, calculated) [Bacillus methanolicus]; 124000 Da (gel filtration) [Bacillus methanolicus]; 129000 Da (gel filtration) [Bacillus methanolicus]
pH optimum: 7.6 [Bacillus methanolicus]; 7.8 [Bacillus methanolicus]
pH range: 7-9 [Bacillus methanolicus]
Temperature optimum: 50 °C [Bacillus methanolicus]; 55 °C [Bacillus methanolicus]
Thermal stability: 50 °C (stable up to) [Bacillus methanolicus]
Cloning: expression in Escherichia coli [Bacillus methanolicus]
Names used: Fba2 [Bacillus methanolicus]; FbaC [Bacillus methanolicus]; FbaP [Bacillus methanolicus]; MGA3_01355 [Bacillus methanolicus]

Macomber, L.; Elsey, S.P.; Hausinger, R.P. Fructose-1,6-bisphosphate aldolase (class II) is the primary site of nickel toxicity in Escherichia coli (2011), Mol. Microbiol., 82, 1291-1300.
Organisms: Escherichia coli
Inhibitors (-): Ni2+ (cells stressed by 8 microM Ni(II) for 20 min lose 75% of their FbaA activity. In presence of 8 microM Ni(II), purified FbaA loses 80% of its activity within 2 min. Inhibition is due to Ni(II) binding to a secondary zinc binding site)
Variants: D144A (residue is involved in ligating the secondary zinc atom. Mutant exhibits enhancement of enzymatic activity by added nickel); E174A (residue is involved in ligating the secondary zinc atom. Mutant is insensitive to nickel)
Names used: FbaA

Du, J.; Say, R.F.; Lü, W.; Fuchs, G.; Einsle, O. Active-site remodelling in the bifunctional fructose-1,6-bisphosphate aldolase/phosphatase (2011), Nature, 478, 534-537.
Organisms: Pyrobaculum neutrophilum, Pyrobaculum neutrophilum DSM 2338
Protein: fbp (B1YAL1) (i.e. Thermoproteus neutrophilus) [Pyrobaculum neutrophilum, Pyrobaculum neutrophilum DSM 2338]
Natural substrates and products: Glycerone phosphate + D-glyceraldehyde 3-phosphate -> D-Fructose 1,6-bisphosphate (the bifunctional, thermostable enzyme (EC 4.1.2.13/EC 3.1.3.11) catalyses two subsequent steps in gluconeogenesis in most archaea and in deeply branching bacterial lineages) [Pyrobaculum neutrophilum, Pyrobaculum neutrophilum DSM 2338]
Substrates and products: Glycerone phosphate + D-glyceraldehyde 3-phosphate -> D-Fructose 1,6-bisphosphate (the bifunctional, thermostable enzyme (EC 4.1.2.13/EC 3.1.3.11) catalyses two subsequent steps in gluconeogenesis. It catalyses a multi-step reaction by remodelling its active site according to the respective catalytic requirements) [Pyrobaculum neutrophilum, Pyrobaculum neutrophilum DSM 2338]
Variants: D233N (mutant protein is impaired in both aldolase and phosphatase activity) [Pyrobaculum neutrophilum]; E357Q (mutation abolishes phosphatase activity, no effect on aldolase activity) [Pyrobaculum neutrophilum]; K232R (mutation abolishes aldolase activity, phosphatase activity is enhanced) [Pyrobaculum neutrophilum]; Y229F (mutation abolishes aldolase activity, phosphatase activity is slightly reduced) [Pyrobaculum neutrophilum]; Y358F (mutation abolishes phosphatase activity, no effect on aldolase activity) [Pyrobaculum neutrophilum]
Crystal structure: crystals are grown at 20°C by the hanging-drop vapour-diffusion method. Three-dimensional structures of the enzyme in a ligand-free state as well as in complex with the substrates glycerone phosphate and D-glyceraldehyde 3-phosphate and the product D-fructose 1,6-bisphosphate to resolutions up to 1.3?A [Pyrobaculum neutrophilum]
Cloning: C-terminally His6-tagged enzyme is heterologously produced in Escherichia coli [Pyrobaculum neutrophilum]
Names used: FBP aldolase/phosphatase (EC 4.1.2.13/EC 3.1.3.11. A bifunctional, thermostable enzyme that catalyses two subsequent steps in gluconeogenesis in most archaea and in deeply branching bacterial lineages) [Pyrobaculum neutrophilum]; fructose-1,6-bisphosphate (FBP) aldolase/phosphatase (EC 4.1.2.13/EC 3.1.3.11. A bifunctional, thermostable enzyme that catalyses two subsequent steps in gluconeogenesis in most archaea and in deeply branching bacterial lineages) [Pyrobaculum neutrophilum]; fructose-1,6-bisphosphate aldolase/phosphatase (EC 4.1.2.13/EC 3.1.3.11. A bifunctional, thermostable enzyme that catalyses two subsequent steps in gluconeogenesis in most archaea and in deeply branching bacterial lineages) [Pyrobaculum neutrophilum]; Tneu_0133 (locus name) [Pyrobaculum neutrophilum]; TnFBPAP [Pyrobaculum neutrophilum]

Guo, W.; Zou, L.F.; Li,Y.R.; Cui, Y.P.; Ji, Z.Y.; Cai, L.L.; Zou, H.S.; Hutchins, W.C.; Yang, C.H.; Chen, G.Y. Fructose-bisphophate aldolase exhibits functional roles between carbon metabolism and the hrp system in rice pathogen Xanthomonas oryzae pv. oryzicola (2012), PLoS One, 7, e31855.
Organisms: Xanthomonas oryzae pv. oryzicola
Function: physiological function (mutagenesis in a unique fbaB gene of Xanthomonas oryzae pv. oryzicola, the causal agent of rice bacterial leaf streak, leads the pathogen unable to use pyruvate and malate for growth and delays its growth when fructose is used as the sole carbon source, but also reduces extracellular polysaccharide production and impairs bacterial virulence and growth in rice. The expression of hrpG and hrpX encoding a type-III secretion system is repressed and the transcripts of hrcC, hrpE and hpa3 are enhanced when fbaB is deleted)
Expression: the expression of isoform fbaB is negatively regulated by a key hrp regulatory HrpG and HrpX cascade, the hrp genes encoding a type-III secretion system, enable bacterial pathogens to trigger a rapid, localized, programmed hypersensitive response in nonhost plants and become pathogenic in hosts. The expression of hrpG and hrpX is repressed and the transcripts of hrcC, hrpE and hpa3 are enhanced when fbaB is deleted
Names used: FbaB

Dawson, N.J.; Biggar, K.K.; Storey, K.B. Characterization of fructose-1,6-bisphosphate aldolase during anoxia in the tolerant turtle, Trachemys scripta elegans: an assessment of enzyme activity, expression and structure (2013), PLoS ONE, 8, e68830.
Organisms: Trachemys scripta elegans
Substrates and products: D-fructose 1,6-bisphosphate -> dihydroxyacetone phosphate + glyceraldehyde-3-phosphate; enzyme favors D-fructose-1,6-bisphosphate as a substrate over D-fructose-1-phosphate and is unchanged between normoxia and anoxia
KM: 0.00018 mM for D-fructose 1,6-bisphosphate (pH 7.2, 25°C, anoxic liver preparation); 0.00024 mM for D-fructose 1,6-bisphosphate (pH 7.2, 25°C, normoxic liver preparation)
Specific activity: 22.8 µmol/min/mg (pH 7.2, 25°C)
Expression: up-regulated (expression level of both isoforms A and B increases in liver tissue to 1.6fold after 20 h anoxia, without significant change in the ratio of isoforms)
Source tissue: liver
Subunits: heterotetramer (4 * 37000, heterotetramer of isoforms A and B, SDS-PAGE)
Molecular weight: 37000 Da (4 * 37000, heterotetramer of isoforms A and B, SDS-PAGE)